Complex: CUL4A-DDB1-WDR61 complex
Species: Homo sapiens
Database: CORUM
Cell line: HEK293 cells
Purification: coimmunoprecipitation
Reference: PMID 17041588

Subunits (3):
- CUL4A (cullin 4A): Cullin-4A
- DDB1 (damage specific DNA binding protein 1): DNA damage-binding protein 1
- SKIC8 (SKI8 subunit of superkiller complex): Superkiller complex protein 8
